EC 1.14.14.60: ferruginol monooxygenase

Reaction catalysed:
- ferruginol + reduced [NADPH--hemoprotein reductase] + O2 = 11-hydroxyferruginol + oxidized [NADPH--hemoprotein reductase] + H2O + H(+)
Other names: CYP76AH24; CYP76AH3
Comments:
- Isolated from the plants Salvia pomifera (apple sage) and Salvia miltiorrhiza (danshen).
- 11-hydroxyferruginol is a precursor of carnosic acid, a potent antioxidant.
Class: Oxidoreductases (EC 1.-.-.-) > Acting on paired donors, with incorporation or reduction of molecular oxygen. The oxygen incorporated need not be derived from O2 (EC 1.14.-.-) > With reduced flavin or flavoprotein as one donor, and incorporation of one atom of oxygen (EC 1.14.14.-)
Rhea reactions: ferruginol + reduced [NADPH--hemoprotein reductase] + O2 = 11-hydroxyferruginol + oxidized [NADPH--hemoprotein reductase] + H2O + H(+) (RHEA:55428)
Cofactors recorded on its proteins: heme (4)
Pathways recorded on its proteins:
- Secondary metabolite biosynthesis; terpenoid biosynthesis (4)

Swiss-Prot proteins (4 in 4 organisms):
- Salvia fruticosa (Greek sage): CYP76AH24 (A0A0C5QRZ2)
- Salvia miltiorrhiza (Chinese sage): CYP76AH3 (A0A0Y0GRS3)
- Salvia pomifera (Apple sage): CYP76AH24 (A0A0S1TP26)
- Salvia rosmarinus (Rosemary) (Rosmarinus officinalis): CYP76AH22 (A0A0C5Q4Y6)
